Complex: BIRC5 homodimer
Species: Homo sapiens
Database: CORUM
Description: Survivin temporally and spatially localizes to microtubule organizing centers (MTOC) during mitosis (PMID:9859993).
Synonyms: Survivin homodimer
Functions: microtubule cytoskeleton organization; mitotic cell cycle; M phase; centrosome cycle; microtubule cytoskeleton; negative regulation of apoptotic process; spindle assembly
Cell line: in vitro
Purification: x-ray crystallography
Reference: PMID 10876248

Subunits (1):
- BIRC5 (baculoviral IAP repeat containing 5): Baculoviral IAP repeat-containing protein 5; 2 copies
